Ortholog: 2-oxoglutarate/2-oxoacid ferredoxin oxidoreductase subunit beta
KEGG ortholog K00175
Symbol: korB, oorB, oforB
EC: 1.2.7.3, 1.2.7.11

Reactions catalysed
  2 Reduced ferredoxin + Acetyl-CoA + CO2 + 2 H+ <=> 2 Oxidized ferredoxin + Pyruvate + CoA (R01196)
  2 Reduced ferredoxin + Succinyl-CoA + CO2 + 2 H+ <=> 2 Oxidized ferredoxin + 2-Oxoglutarate + CoA (R01197)

Pathways
  Glycolysis / Gluconeogenesis (map00010)
  Citrate cycle (TCA cycle) (map00020)
  Pyruvate metabolism (map00620)
  Butanoate metabolism (map00650)
  Carbon fixation pathways in prokaryotes (map00720)
  Metabolic pathways (map01100)
  Biosynthesis of secondary metabolites (map01110)
  Microbial metabolism in diverse environments (map01120)
  Carbon metabolism (map01200)
  2-Oxocarboxylic acid metabolism (map01210)

Modules
  Citrate cycle (TCA cycle, Krebs cycle) (M00009)
  Citrate cycle, second carbon oxidation, 2-oxoglutarate => oxaloacetate (M00011)
  Reductive citrate cycle (Arnon-Buchanan cycle) (M00173)
  Incomplete reductive citrate cycle, acetyl-CoA => oxoglutarate (M00620)

Functional classification
  Enzymes > 1. Oxidoreductases > 1.2  Acting on the aldehyde or oxo group of donors > 1.2.7  With an iron-sulfur protein as acceptor > 1.2.7.3  2-oxoglutarate synthase
  Enzymes > 1. Oxidoreductases > 1.2  Acting on the aldehyde or oxo group of donors > 1.2.7  With an iron-sulfur protein as acceptor > 1.2.7.11  2-oxoacid oxidoreductase (ferredoxin)
  Enzymes of 2-oxocarboxylic acid metabolism [br01601.html] > 2-Oxoacid oxidizing enzymes

Genes in model organisms
  Mycobacterium tuberculosis H37Rv: Rv2454c

Cross-references
  COG: COG1013
  GO: 0047553

References
  Tersteegen A et al. Structures and functions of four anabolic 2-oxoacid oxidoreductases in Methanobacterium thermoautotrophicum. Eur J Biochem 244:862-8 (1997) PMID:9108258
  Hughes NJ et al. Helicobacter pylori porCDAB and oorDABC genes encode distinct pyruvate:flavodoxin and 2-oxoglutarate:acceptor oxidoreductases which mediate electron transport to NADP. J Bacteriol 180:1119-28 (1998) PMID:9495749
  Yun NR et al. The genes for anabolic 2-oxoglutarate: ferredoxin oxidoreductase from Hydrogenobacter thermophilus TK-6. Biochem Biophys Res Commun 282:589-94 (2001) doi:10.1006/bbrc.2001.4542
  Nishizawa Y et al. Gene expression and characterization of two 2-oxoacid:ferredoxin oxidoreductases from Aeropyrum pernix K1. FEBS Lett 579:2319-22 (2005) doi:10.1016/j.febslet.2004.11.117
  Zhang Q et al. 2-oxoacid:ferredoxin oxidoreductase from the thermoacidophilic archaeon, Sulfolobus sp. strain 7. J Biochem 120:587-99 (1996) PMID:8902625
